Pathway figure: Loss of DDB1 Leads to Transcriptional p53 Pathway Activation in Proliferating Cells, Cell Cycle Deregulation, and Apoptosis in Zebrafish Embryos.
Paper: Loss of DDB1 Leads to Transcriptional p53 Pathway Activation in Proliferating Cells, Cell Cycle Deregulation, and Apoptosis in Zebrafish Embryos. Zhilian Hu, et al. PLoS One. 2015;10(7):e0134299. PMC4520591, F9
Candidate Homo sapiens genes, from OCR of the figure and alias matching: POLD1, CDK2, CCNE1, TP53, EEF1E1, CCNB1, GNAS, GNAL, CCNA2, DDB1

Caption: Ddb1, as a component of the CUL4-DDB1 ubiquitin ligase complex, may control, among other targets and potentially in an indirect way, the expression and activity of p53 (tp53). Loss of DDB1 results in enhanced p53 activity. This in turn may cause upregulation of p21 CIP1/WAF1 (cdkn1a), which again contributes to downregulation of ccnd and ccna in proliferating cells. As a result, the cell cycle is deregulated and the equilibrium shifted from proliferation to apoptosis. Whether DDB1 deficiency contributes to genome instability has not been analyzed in our study.
